GLUC transport in Acinetobacter baumannii AYE
Subsystem of Curated model of A. baumannii AYE (BioModels MODEL2406250007), a genome-scale metabolic model of Acinetobacter baumannii AYE. It holds 1 reaction.

- D Gluconate [extracellular space] + H+ [extracellular space] => D Gluconate [cytosol] + H+ [cytosol]. D gluconate transport via proton symport, no gene assigned.